Using a Systems Approach to Explore the Mechanisms of Interaction Between Severe Covid-19 and Its Coronary Heart Disease Complications
Using a Systems Approach to Explore the Mechanisms of Interaction Between Severe Covid-19 and Its Coronary Heart Disease Complications. Albertus A. Meyer, et al. Front Cardiovasc Med. 2022;9:737592. PMC8888693, F1

Existing model showing the mechanisms of coronary heart disease (–). The affective pathway of pharmaceuticals, blue boxes, is shown in Figure and salient serological biomarkers are indicated by the red tags (). The blunted blue arrows denote antagonize or inhibit and pointed blue arrows denote up-regulate or facilitate. ACE, angiotensin-converting-enzyme; β-blocker, beta-adrenergic antagonists; BDNF, brain-derived neurotrophic factor; BNP, B-type natriuretic peptide; OX, cyclooxygenase; CRP, C-reactive protein; D-dimer, fibrin degradation product D; FFA, free fatty acids; GCF, gingival crevicular fluid; HbA1c, glycated hemoglobin A1c; HDL, high-density lipoprotein; Hs, homocysteine; ICAM, intracellular adhesion molecule; IGF-1, insulin-like growth factor-1; IL, interleukin; LDL, low-density lipoprotein; MAPK, mitogen-activated protein (MAP) kinase; MCP, monocyte chemoattractant protein; MIF, macrophage migration inhibitory factor; MMP, matrix metalloproteinase; MPO, myeloperoxidase; NFκβ, nuclear factor-κβ; NLRP3, Inflammasome responsible for activation of inflammatory processes as well as epithelial cell regeneration and microflora; NO, nitric oxide; NO-NSAIDs, combinational NO-non-steroidal anti-inflammatory drug; OPG, osteoprotegerin; oxLDL, oxidized LDL; PAI, plasminogen activator inhibitor; PDGF, platelet-derived growth factor; P. gingivalis, Porphyromonas gingivalis; PI3K, phosphatidylinositol 3-kinase; RANKL, receptor activator of nuclear factor kappa-beta ligand; ROS, reactive oxygen species; SCD-40, recombinant human sCD40 ligand; SMC, smooth muscle cell; SSRI, serotonin reuptake inhibitors; TF, tissue factor; TMAO, an oxidation product of trimethylamine (TMA); TNF-α, tumor necrosis factor-α; VCAM, vascular cell adhesion molecule; vWF, von Willebrand factor.

Automatic matches of the figure's words to Homo sapiens gene names (unchecked): CROT, MIF, VCAM1, TH, IGF1, TNF, MAG, ACE
